FGF2 (fibroblast growth factor 2) (part 2 of 3)
Homo sapiens, CollecTRI2

Regulator class: candidate transcription cofactor
Content: signed links from curated resources and from text mining of abstracts (ExTRI2); counts in brackets are statements of an increase or a decrease

Activated targets, continued:
- MARCKS (myristoylated alanine rich protein kinase C substrate): ExTRI2 (2 up, 0 down); PMID 1309563
- MARCKSL1: ExTRI2 (2 up, 0 down); PMID 10524239
- MCL1: ExTRI2; PMID 35172148
- MDK: ExTRI2 (3 up, 0 down); PMID 11856770, 21351506, 11564685, 9568069, 8405666, 32165317
- MDM2: ExTRI2 (7 up, 1 down); PMID 9400998, 20432442, 9794481, 16103882
- MEF2A: ExTRI2; PMID 25702488
- MEF2C: ExTRI2 (3 up, 0 down); PMID 24988463, 22578081
- MEF2D: ExTRI2; PMID 25702488
- MEIS1: ExTRI2 (2 up, 0 down); PMID 33924850
- MET (MET proto-oncogene, receptor tyrosine kinase): ExTRI2 (2 up, 0 down); PMID 10067827, 7753867
- MGP: ExTRI2 (7 up, 0 down); PMID 21678127, 12230429, 32551343, 16171446
- MICA: ExTRI2 (2 up, 0 down); PMID 23860405, 21351090
- MIF: ExTRI2; PMID 9932108, 10632479
- MIP: ExTRI2 (10 up, 0 down); PMID 15145928, 20478381, 18523655, 16723472
- MIR132: ExTRI2 (2 up, 0 down); PMID 22027176
- MIR134: ExTRI2 (4 up, 0 down); PMID 25482448
- MIR149 (microRNA 149): ExTRI2; PMID 24463821
- MIR29A: ExTRI2 (2 up, 0 down); PMID 26731484, 34493647
- MIR31: ExTRI2; PMID 22645180
- MIXL1 (Mix paired-like homeobox): ExTRI2 (2 up, 0 down); PMID 21855631, 23300662
- MKI67: ExTRI2 (3 up, 0 down); PMID 32617420, 23108135, 32723028
- MMP1: ExTRI2 (40 up, 3 down); PMID 18638277, 18627695, 18257838, 7720665, 9138078, 9266691, 15737206, 19602122 and 22 more
- MMP11 (matrix metallopeptidase 11): ExTRI2 (5 up, 2 down); PMID 9632732, 9528838, 12831062, 12115479
- MMP13 (matrix metallopeptidase 13): ExTRI2, SIGNOR (38 up, 6 down); PMID 15564063, 10830307, 22488450, 27789988, 17311929, 16234329, 21835001, 9665469 and 16 more
- MMP14: ExTRI2 (5 up, 1 down); PMID 12761886, 30413733, 19571574, 21912230, 24986796
- MMP2 (matrix metallopeptidase 2): ExTRI2 (23 up, 1 down); PMID 18837800, 31314153, 19477940, 16234329, 11833742, 9537694, 19746753, 16266864 and 16 more
- MMP3: ExTRI2 (18 up, 2 down); PMID 12608905, 19602122, 14624461, 14755151, 16234329, 21306641, 22740381, 27696338 and 4 more
- MMP7: ExTRI2 (5 up, 0 down); PMID 16494848
- MMP9: ExTRI2 (31 up, 7 down); PMID 19602122, 15201676, 12398894, 16234329, 10744729, 29541027, 19477940, 9146669 and 26 more
- MNX1: ExTRI2 (2 up, 0 down); PMID 18803285, 24945434
- MRAS: ExTRI2; PMID 16980617
- MSI1: ExTRI2; PMID 33300053
- MSX1: ExTRI2 (2 up, 0 down); PMID 23788430, 7537232
- MSX2: ExTRI2 (5 up, 0 down); PMID 15731686, 20803545, 12674336, 16229644, 25158181
- MUC1: ExTRI2; PMID 22065934
- MUC4 (mucin 4, cell surface associated): ExTRI2; PMID 22065934
- MUC5AC: ExTRI2 (2 up, 0 down); PMID 22065934, 33112944
- MX1: ExTRI2; PMID 32432671
- MYC: ExTRI2 (16 up, 0 down); PMID 32038161, 10051433, 10328960, 12471824, 7524476, 30843188, 15949478, 20354121 and 9 more
- MYCN: ExTRI2 (2 up, 0 down); PMID 28860499, 1656953
- MYH1: ExTRI2; PMID 27574694
- MYH6: ExTRI2; PMID 17268693
- MYH7: ExTRI2; PMID 17268693
- MYL2: ExTRI2; PMID 20443832
- MYT1: ExTRI2; PMID 7519254
- NANOG: ExTRI2 (11 up, 7 down); PMID 28515157, 26913418, 23872868, 21362572, 21231869, 26939902, 27406998, 23256541 and 7 more
- NARS1: ExTRI2 (2 up, 0 down); PMID 19631775
- NBN: ExTRI2; PMID 28581882
- NCAM1: ExTRI2 (2 up, 0 down); PMID 12513125, 16873559, 37644502
- NEFH: ExTRI2; PMID 25614888
- NELL1: ExTRI2; PMID 16936265
- NES: ExTRI2 (3 up, 0 down); PMID 24683512, 32460635, 30098787
- NEU2: ExTRI2; PMID 15147891
- NEUROD6: ExTRI2; PMID 19477940
- NEUROG3: ExTRI2 (2 up, 0 down); PMID 30207311, 29472102
- NF1: ExTRI2; PMID 9036924
- NFASC: ExTRI2; PMID 9151675
- NFE2L2: ExTRI2 (3 up, 1 down); PMID 29152091, 37762517, 32446359, 36150335
- NFYA: ExTRI2; PMID 24664968
- NGF: ExTRI2 (18 up, 2 down); PMID 9215712, 1875907, 9618141, 1377078, 1708303, 8428934, 1309575, 8075815 and 6 more
- NGFR: ExTRI2 (7 up, 2 down); PMID 9308005, 1314950, 23788430, 9618141, 21815803, 11870874, 12753072, 12135677 and 1 more
- NKD1 (NKD inhibitor of Wnt signaling pathway 1): ExTRI2; PMID 26637527
- NKX2-1: ExTRI2 (2 up, 0 down); PMID 16782086, 23259454
- NKX2-5: ExTRI2; PMID 20443832
- NKX6-2: ExTRI2; PMID 30207311
- NLGN1: ExTRI2 (2 up, 0 down); PMID 35562616
- NLRP3 (NLR family pyrin domain containing 3): ExTRI2; PMID 33245516
- NOL3: ExTRI2 (2 up, 0 down); PMID 25623071
- NOS1: ExTRI2 (3 up, 0 down); PMID 16808907, 17268847, 9450679
- NOS2: ExTRI2 (15 up, 4 down); PMID 33068702, 7478251, 9475399, 9389745, 20455997, 11373338, 7530664, 17268847 and 5 more
- NOS3: ExTRI2 (28 up, 2 down); PMID 11145569, 18253936, 25093198, 18571718, 20371606, 10067868, 24366328, 12527801 and 2 more
- NOTCH1: ExTRI2 (4 up, 1 down); PMID 21167473, 20813449, 31531237, 28511663
- NOX1: ExTRI2; PMID 34425388
- NOX3: ExTRI2; PMID 25947060
- NOX4 (NADPH oxidase 4): ExTRI2; PMID 26572549
- NPPB: ExTRI2; PMID 34057573
- NPY: ExTRI2 (5 up, 1 down); PMID 10869711, 8104779, 8916273, 9802422, 8738162
- NPY5R: ExTRI2; PMID 16808994
- NR0B1: ExTRI2; PMID 17161193
- NR3C1: ExTRI2 (5 up, 0 down); PMID 11113388, 27133954, 29958871, 25071177
- NR4A1: ExTRI2 (4 up, 0 down); PMID 7718627, 25957997, 2247065
- NR4A2 (nuclear receptor subfamily 4 group A member 2): ExTRI2 (3 up, 0 down); PMID 19332307, 21625433, 23319322
- NRP1: ExTRI2 (5 up, 0 down); PMID 16289960
- NRXN3: ExTRI2; PMID 29168882
- NT5E: ExTRI2 (7 up, 0 down); PMID 33025426, 30598426, 33934350, 37769804
- NTF3 (neurotrophin 3): ExTRI2 (7 up, 0 down); PMID 22544632
- NTRK1: ExTRI2 (3 up, 0 down); PMID 9308005, 11112435, 8847739
- NTRK2: ExTRI2 (5 up, 0 down); PMID 16269011, 15380477, 34506939, 18655198
- OAS2 (2'-5'-oligoadenylate synthetase 2): ExTRI2; PMID 32432671
- OCLN: ExTRI2 (6 up, 1 down); PMID 28466272, 23385422, 26687235, 33632989, 12878680, 27170156, 33422356, 33959949
- ODC1 (ornithine decarboxylase 1): ExTRI2 (15 up, 1 down); PMID 8707896, 1280364, 7837784, 11787064, 8919030, 2262049, 1351851, 2157719 and 1 more
- OLIG2: ExTRI2 (13 up, 2 down); PMID 24286031, 14642274, 7715438, 19363151, 22552714, 16496354, 14660548, 25200619 and 3 more
- ONECUT1: ExTRI2; PMID 16079311
- ONECUT2: ExTRI2; PMID 34839358
- ORAI1: ExTRI2; PMID 29184418
- OTX2: ExTRI2 (4 up, 1 down); PMID 8613727, 26406991, 28853082
- OXTR: ExTRI2; PMID 27693608
- PAK1: ExTRI2 (2 up, 0 down); PMID 12952546, 35618676
- PALLD: ExTRI2; PMID 31897132
- PARP1: ExTRI2; PMID 11796136
- PAX2: ExTRI2 (2 up, 1 down); PMID 11731242, 16873559, 23437124
- PAX3: ExTRI2 (2 up, 0 down); PMID 21997191
- PAX6: ExTRI2 (6 up, 3 down); PMID 16079311, 24683512, 22085933, 18189319, 18336581, 16051989, 28853082, 15172683 and 1 more
- PCGEM1: ExTRI2; PMID 31958075
- PCNA (proliferating cell nuclear antigen): ExTRI2 (13 up, 1 down); PMID 19187660, 26913418, 8093452, 18404517, 11120605, 27663377, 20354121, 28395342 and 7 more
- PCSK1: ExTRI2 (7 up, 0 down); PMID 20803545, 19147956, 18698132
- PDAP1 (PDGFA associated protein 1): ExTRI2 (2 up, 0 down); PMID 12362977
- PDCD1: ExTRI2; PMID 32647635
- PDGFA: ExTRI2 (2 up, 1 down); PMID 10930311, 30789932, 33520460
- PDGFB: ExTRI2 (2 up, 2 down); PMID 2925652, 16628358, 17671690, 8828465
- PDGFC: ExTRI2 (4 up, 0 down); PMID 15247255
- PDGFRA: ExTRI2 (19 up, 7 down); PMID 23268339, 25975959, 11832146, 23630597, 14593115, 1325456, 8997257, 16439802 and 6 more
- PDGFRB: ExTRI2 (13 up, 1 down); PMID 26569132, 18243733, 29423271, 12669032, 11832146, 20961291, 22731705, 16105884 and 2 more
- PDX1: ExTRI2 (3 up, 2 down); PMID 30207311, 32825270, 25397866, 37644502, 23147868
- PDYN (prodynorphin): ExTRI2; PMID 30880118
- PECAM1: ExTRI2 (14 up, 1 down); PMID 12297128, 27773739, 30302340, 22993547, 11733185, 24663037, 25443945, 8298194 and 5 more
- PFKFB1: ExTRI2; PMID 26224098
- PFKFB3: ExTRI2; PMID 26224098
- PFKFB4: ExTRI2; PMID 22811469
- PGF: ExTRI2 (8 up, 0 down); PMID 18258238, 27936076, 32070425, 22957758
- PGK2: ExTRI2; PMID 1535155
- PHEX: ExTRI2; PMID 29215722
- PIGF: ExTRI2; PMID 36929051
- PIK3CG: ExTRI2; PMID 21916846
- PIK3R1: ExTRI2 (4 up, 0 down); PMID 20808927, 12657588, 24410631, 10381633
- PITX3: ExTRI2; PMID 19332307
- PKD1: ExTRI2 (3 up, 0 down); PMID 16546821, 17552941
- PKNOX1: ExTRI2; PMID 31618597
- PLA2G1B: ExTRI2 (4 up, 0 down); PMID 10497874, 9023013, 1420999
- PLA2G4A (phospholipase A2 group IVA): ExTRI2; PMID 9330788
- PLAA: ExTRI2; PMID 1420999
- PLAT: ExTRI2 (17 up, 6 down); PMID 2171912, 10699930, 8191418, 9124280, 2110509, 9324058, 9798919, 12008951 and 2 more
- PLAU: ExTRI2 (76 up, 3 down); PMID 15333041, 20645833, 12370824, 36100336, 7684044, 8940113, 8547215, 9124280 and 29 more
- PLAUR: ExTRI2 (15 up, 0 down); PMID 15333041, 11246551, 36100336, 11928807, 8601593, 22463093, 10051491, 8393013 and 2 more
- PLCB1: ExTRI2; PMID 10668634
- PLCB3: ExTRI2; PMID 10668634
- PLCG1: ExTRI2 (3 up, 0 down); PMID 10497874, 20011604, 8843917, 10668634
- PLD1: ExTRI2 (3 up, 0 down); PMID 21916846, 17146759
- PLK1: ExTRI2; PMID 28581882
- PLK3: ExTRI2; PMID 7730342
- PLPP3: ExTRI2; PMID 16076388
- POLD4: ExTRI2 (2 up, 0 down); PMID 15608665
- POU3F2: ExTRI2; PMID 14708619
- POU4F2 (POU class 4 homeobox 2): ExTRI2; PMID 9582431
- POU5F1: ExTRI2 (16 up, 3 down); PMID 16079311, 23391989, 23872868, 31282010, 26913418, 24256943, 21231869, 30589033 and 10 more
- PPA1: ExTRI2; PMID 9626624, 11322384
- PPARD: ExTRI2; PMID 30603384
- PPARG (peroxisome proliferator activated receptor gamma): ExTRI2 (6 up, 5 down); PMID 30603384, 21608080, 17543283, 15527799, 32138468, 34710640, 16411830, 21539890 and 3 more
- PPP1R12A: ExTRI2; PMID 20114091
- PPP2R2B: ExTRI2 (2 up, 0 down); PMID 32111759
- PPP3CA: ExTRI2 (5 up, 1 down); PMID 11297607, 9832196
- PRAP1: ExTRI2 (3 up, 0 down); PMID 19631971, 21151668
- PRB1: ExTRI2; PMID 11850809
- PRKCA: ExTRI2 (3 up, 0 down); PMID 21916846, 9633822, 18337564
- PRKCE: ExTRI2 (3 up, 0 down); PMID 11031252, 9887982, 8963726, 8780891, 24654232
- PRKCG: ExTRI2 (6 up, 2 down); PMID 7907262, 9812880, 9990540, 9633822, 16496675, 9526005, 18337564
- PRKDC (protein kinase, DNA-activated, catalytic subunit): ExTRI2 (3 up, 0 down); PMID 12226750, 26141457
- PRL: ExTRI2 (27 up, 4 down); PMID 15347838, 16785607, 17873321, 9296518, 10801832, 10524239, 2105207, 32370429 and 9 more
- PROM1: ExTRI2 (4 up, 1 down); PMID 24294177, 31323479, 24694617, 32449510, 20137136
- PRPH (peripherin): ExTRI2; PMID 21704327
- PRRT2: ExTRI2 (5 up, 0 down); PMID 10397677, 7542179, 11031252, 16137228, 24410631
- PRSS3: ExTRI2; PMID 26318044
- PTGES: ExTRI2; PMID 14566964
- PTGS1: ExTRI2; PMID 7635987
- PTGS2: ExTRI2 (35 up, 0 down); PMID 7635987, 9920767, 12388177, 16628358, 9872494, 10548507, 22688984, 17478553 and 15 more
- PTH: ExTRI2; PMID 11779203, 27306296
- PTK2: ExTRI2 (10 up, 2 down); PMID 17106595, 17417603, 15211836, 15322688, 18353972, 26078726, 20527022, 10872843
- PTK2B (protein tyrosine kinase 2 beta): ExTRI2 (8 up, 0 down); PMID 23677479, 15835820, 9528752, 9310476, 7637810
- PTPN1: ExTRI2 (2 up, 0 down); PMID 15271661, 16373608
- PTPN11: ExTRI2; PMID 15271661
- PTTG1: ExTRI2 (5 up, 0 down); PMID 15769981, 10546001, 11805140, 19359387
- PTX3: ExTRI2 (5 up, 0 down); PMID 34897684, 33434172, 35194044, 32034013, 16769728, 33547700, 20363749
- PUM2: ExTRI2; PMID 34445704
- PXN: ExTRI2; PMID 9384687, 26078726
- RAC1: ExTRI2 (15 up, 0 down); PMID 22300708, 20808927, 14557270, 19581409, 22751148, 20811053, 26078726, 19103160 and 3 more
- RAF1: ExTRI2 (3 up, 0 down); PMID 16234329, 15448110, 17145761
- RALA: ExTRI2; PMID 10848592
- RARA: ExTRI2; PMID 7897699
- RARB: ExTRI2; PMID 7897699
- RARG: ExTRI2; PMID 29681540
- RB1: ExTRI2; PMID 15249425
- RBFOX3: ExTRI2 (6 up, 0 down); PMID 23528890, 33723238, 32771670, 33300053, 25614888, 24013012
- REG4: ExTRI2; PMID 17260007, 19924642
- RELA: ExTRI2 (2 up, 0 down); PMID 33706169, 18253936
- RET: ExTRI2; PMID 23786209
- REXO1: ExTRI2 (6 up, 0 down); PMID 27883224, 23872868
- RGS5: ExTRI2; PMID 22130514
- RHOA (ras homolog family member A): ExTRI2 (6 up, 5 down); PMID 26687235, 20808927, 27734223, 22300708, 19308677, 20578246, 17300916, 27097314 and 1 more
- RICTOR (RPTOR independent companion of MTOR complex 2): ExTRI2; PMID 26635098
- RIPK2: ExTRI2; PMID 35041980
- ROCK2: ExTRI2; PMID 17579208
- ROR2: ExTRI2 (6 up, 0 down); PMID 31922321, 27726178, 37904612
- RORB: ExTRI2; PMID 34267208
- RPS6KA2: ExTRI2; PMID 11313884
- RPS6KB1: ExTRI2 (2 up, 0 down); PMID 11753643, 18243528
- RPS6KB2: ExTRI2; PMID 11753643
- RUNX1: ExTRI2 (3 up, 0 down); PMID 26473321, 11112435, 24198358
- RUNX2: ExTRI2 (38 up, 6 down); PMID 23322705, 12403780, 20484411, 26816250, 21030007, 21328448, 19107841, 16298332 and 34 more
- S100A10: ExTRI2; PMID 11356677
- S100A4: ExTRI2 (3 up, 0 down); PMID 33946884, 17347479, 11967021
- S100A8: ExTRI2 (3 up, 0 down); PMID 15943814
- S100B: ExTRI2; PMID 32186218
- S1PR1: ExTRI2; PMID 28466272
- SCG2: ExTRI2; PMID 10971617
- SCX: ExTRI2 (7 up, 0 down); PMID 31629466, 21316755, 26311443, 31038985, 28025991
- SDC1: ExTRI2 (11 up, 7 down); PMID 26513873, 7536664, 9771971, 10618389, 16924669, 7556568, 11380810, 11097854 and 12 more
- SDC2: ExTRI2 (2 up, 0 down); PMID 19641225, 33744761, 19272950, 14642532
- SDC3: ExTRI2; PMID 12210841, 8344959
- SDC4: ExTRI2 (9 up, 2 down); PMID 22332568, 19110070, 16924669, 19259985, 9012653, 18036796, 9556568, 12011116
- SEC23IP: ExTRI2; PMID 17106595
- SELP: ExTRI2; PMID 16507899
- SEMA3A: ExTRI2 (8 up, 0 down); PMID 21865583, 26381016, 23035711, 23085379
- SEMA7A: ExTRI2 (2 up, 0 down); PMID 21999225
- SERPINB2: ExTRI2; PMID 12008951
- SERPINE1: ExTRI2 (50 up, 7 down); PMID 9798919, 10699930, 36100336, 12006402, 15333041, 9358004, 8828483, 26032256 and 19 more
- SFTPC: ExTRI2 (2 up, 0 down); PMID 10353697
- SHB: ExTRI2; PMID 9751119
- SHH: ExTRI2 (5 up, 0 down); PMID 32825270, 8919748, 16180222, 16782086
- SHOC2: ExTRI2; PMID 29383184
- SIRPA: ExTRI2; PMID 36648447
- SIRT1: ExTRI2; PMID 28005222
- SKP1: ExTRI2; PMID 18172092
- SKP2: ExTRI2; PMID 20945415, 18172092
- SLC16A3: ExTRI2; PMID 28412387
- SLC17A7: ExTRI2; PMID 17161387
- SLC1A1: ExTRI2 (2 up, 0 down); PMID 26804240, 17161387
- SLC1A2: ExTRI2 (3 up, 1 down); PMID 31270389, 12957496, 25979764
- SLC1A3: ExTRI2 (4 up, 1 down); PMID 26327163, 25979764, 12957496
- SLC20A1: ExTRI2; PMID 21678127
- SLC2A1: ExTRI2 (6 up, 0 down); PMID 15924676, 21810481, 12010641, 18802725
- SLC2A2: ExTRI2 (3 up, 1 down); PMID 29472102, 28835141, 37644502, 17426693
- SLC2A4: ExTRI2 (2 up, 0 down); PMID 16411830, 15364617
- SLC6A2 (solute carrier family 6 member 2): ExTRI2; PMID 10392715
- SLC6A3: ExTRI2; PMID 10576546
- SLC6A4: ExTRI2 (3 up, 0 down); PMID 11301061, 10595507
- SLC7A11: ExTRI2; PMID 21967732
- SLC9A3: ExTRI2 (3 up, 0 down); PMID 10713136
- SMAD1 (SMAD family member 1): ExTRI2; PMID 15777655
- SNAI1: ExTRI2 (8 up, 0 down); PMID 30804659, 25088797, 35379924, 23788430, 29363574, 16028273
- SNAI2: ExTRI2 (4 up, 1 down); PMID 23554977, 29363574, 33122782, 28693256
- SNCA: ExTRI2 (2 up, 0 down); PMID 12562524, 17167067
- SORBS1 (sorbin and SH3 domain containing 1): ExTRI2 (2 up, 0 down); PMID 25636278
- SOX17: ExTRI2 (2 up, 1 down); PMID 21855631, 37502260, 25397866
- SOX2: ExTRI2 (8 up, 1 down); PMID 37762465, 30675361, 28580167, 27406998, 18336581, 21694780, 31599165, 23671606 and 2 more
- SOX9: ExTRI2 (14 up, 0 down); PMID 22728881, 26311443, 18594386, 25464167, 34103476, 10655493, 24372705, 26133911 and 7 more
- SP3: ExTRI2; PMID 32721022
- SP7: ExTRI2 (4 up, 1 down); PMID 25158181, 19013265, 24664968, 15249699, 28501726, 35805126
- SPAST: ExTRI2; PMID 19940015
- SPHK1: ExTRI2 (4 up, 0 down); PMID 26534962, 24759103
- SPP1: ExTRI2 (39 up, 0 down); PMID 18412142, 19259985, 10411294, 12815619, 12601570, 19952401, 22145747, 32214785 and 23 more
- SPRY1 (sprouty RTK signaling antagonist 1): ExTRI2 (3 up, 1 down); PMID 33093168, 30569452, 27375017
- SPRY4: ExTRI2 (5 up, 2 down); PMID 21608080, 29168882, 21240919, 37552049, 29630097
- SQSTM1 (sequestosome 1): ExTRI2 (2 up, 0 down); PMID 29152091, 11948428
- SRC: ExTRI2 (6 up, 0 down); PMID 31775870, 21916846, 16884713, 27097314
- SRF: ExTRI2 (2 up, 0 down); PMID 10330138
- SRPRB: ExTRI2 (2 up, 0 down); PMID 14519096, 22932066
- SRY: ExTRI2; PMID 31599165
- SST: ExTRI2 (2 up, 0 down); PMID 2893728, 2885176, 7506615, 2449340
- ST14: ExTRI2; PMID 1371115
- STAT1: ExTRI2 (2 up, 0 down); PMID 19556344, 19176400
- STAT3: ExTRI2 (9 up, 0 down); PMID 28580167, 8900046, 31840944, 33993470, 31449793, 18981713, 19359387, 35859077
- STAT5A: ExTRI2 (4 up, 0 down); PMID 19176400, 31715508, 21464042
- STC1: ExTRI2 (2 up, 0 down); PMID 18164591
- STIM1: ExTRI2; PMID 29184418
- STMN2: ExTRI2 (4 up, 0 down); PMID 2105318
- SV2A: ExTRI2; PMID 18438927
- SYT2: ExTRI2; PMID 29168882
- TAC1: ExTRI2 (2 up, 0 down); PMID 17960584, 11323107
- TACR1 (tachykinin receptor 1): ExTRI2 (3 up, 0 down); PMID 16154193, 17960584
- TAT: ExTRI2 (2 up, 0 down); PMID 18666263, 21152936
- TBX1: ExTRI2 (4 up, 0 down); PMID 24445144, 11461000, 21362572
- TEAD4: ExTRI2; PMID 8662936
- TEK: ExTRI2 (7 up, 0 down); PMID 33946902, 16873559, 35198635
- TERT: ExTRI2 (4 up, 0 down); PMID 19959747, 27757766, 11970904, 21694780, 20864668
- TF: ExTRI2; PMID 11835825
- TFF1: ExTRI2; PMID 12566092
- TFF2: ExTRI2; PMID 30186429
- TFPI: ExTRI2 (3 up, 0 down); PMID 10397725
- TFPI2 (tissue factor pathway inhibitor 2): ExTRI2; PMID 17023682
- TFRC: ExTRI2 (2 up, 0 down); PMID 25715620, 8621453
- TGFB1: ExTRI2, SIGNOR (53 up, 7 down); PMID 15780951, 19368826, 21109744, 16217482, 17335076, 18253936, 22760161, 23600527 and 37 more
- TGFB3: ExTRI2 (3 up, 0 down); PMID 25742744, 9767406, 12182844
- TH: ExTRI2 (33 up, 3 down); PMID 15749808, 7760021, 9692723, 9387881, 27493838, 25248378, 1345944, 8069707 and 16 more
- THBD: ExTRI2; PMID 26351640
- TIMP1: ExTRI2 (29 up, 1 down); PMID 28416318, 36100336, 24322055, 10866818, 9858899, 14872495, 14755151, 31932202 and 11 more
- TIMP2: ExTRI2 (5 up, 4 down); PMID 11833742, 19602122, 15781321, 12164864, 28416318, 30413733, 16628358, 9102165 and 6 more
- TIMP3: ExTRI2; PMID 7720665, 9102165
- TIMP4: ExTRI2; PMID 33285208
- TJP1 (tight junction protein 1): ExTRI2 (4 up, 0 down); PMID 28466272, 23385422, 12878680, 33422356, 33959949
- TNC: ExTRI2 (29 up, 0 down); PMID 7504635, 8969863, 9391017, 7680659, 34309729, 17727336, 19324862, 21953999 and 9 more
- TNFAIP6: ExTRI2; PMID 33029956
- TNFRSF11B: ExTRI2 (18 up, 8 down); PMID 10548507, 25290095, 38125365, 37709574, 29472102, 11685652, 12665515, 19013265 and 5 more
- TNFRSF12A: ExTRI2; PMID 12615668
- TNFRSF1B: ExTRI2; PMID 10090177
- TNFRSF9: ExTRI2; PMID 13130507
- TNFSF10: ExTRI2 (3 up, 0 down); PMID 20150555, 26572549
- TNFSF11: ExTRI2 (28 up, 3 down); PMID 15334457, 24249810, 23553658, 10548507, 10548488, 16365894, 11697804, 14699143 and 5 more
- TNMD (tenomodulin): ExTRI2 (7 up, 0 down); PMID 31038985, 24267271, 29868646, 28835018, 10750541, 26311443
- TNNI3: ExTRI2; PMID 26289249
- TNS4: ExTRI2 (2 up, 0 down); PMID 23625726
- TOB1: ExTRI2; PMID 38165569
- TOB2: ExTRI2; PMID 38165569
- TRPC1: ExTRI2; PMID 33332682
- TUBB3: ExTRI2 (2 up, 0 down); PMID 24907656, 28853082, 23528890
- TWIST1: ExTRI2 (5 up, 1 down); PMID 21167473, 10751173, 23071632, 25461448, 20570969, 19893041, 11169739, 16028273
- TWIST2: ExTRI2 (4 up, 1 down); PMID 21167473, 21608080, 29311623
- TXN: ExTRI2 (3 up, 1 down); PMID 21143527, 17082486, 36077527
- TYK2: ExTRI2; PMID 21625473
- TYMS: ExTRI2 (4 up, 0 down); PMID 2211838
- TYR: ExTRI2 (4 up, 0 down); PMID 11153695, 7698246
- UBA52: ExTRI2; PMID 12076081
- UBASH3B: ExTRI2; PMID 11313884
- UBB: ExTRI2; PMID 12076081
- UGT2B15: ExTRI2; PMID 9569009
- UHMK1: ExTRI2; PMID 20811053
- UPP1 (uridine phosphorylase 1): ExTRI2 (2 up, 0 down); PMID 19714313
- USP47: ExTRI2; PMID 23904609
- VAMP3: ExTRI2; PMID 32195080
- VASH1: ExTRI2 (4 up, 0 down); PMID 24444468, 28886304, 19179360, 24748406
- VCAN: ExTRI2; PMID 8262136, 17980161, 15296937
- VEGFA: ExTRI2 (225 up, 13 down); PMID 7788904, 19478386, 11263242, 15485645, 16217482, 8753990, 23693073, 18617696 and 107 more
- VEGFC: ExTRI2 (5 up, 0 down); PMID 12070340, 27229532, 25426379, 22793042
- VGF: ExTRI2 (2 up, 0 down); PMID 8395923
- VIM: ExTRI2 (13 up, 4 down); PMID 25594437, 29363574, 32721022, 15130434, 30804659, 26729092, 35379924, 15738660 and 10 more
- VMA22: ExTRI2; PMID 16378758, 21118521
- VTI1B: ExTRI2; PMID 32195080
- VTN: ExTRI2; PMID 28659710
- VWF: ExTRI2 (3 up, 0 down); PMID 29611116, 10629090, 24663037
- WNT10B: ExTRI2 (2 up, 0 down); PMID 21987573
- WNT2: ExTRI2; PMID 32714449
- WNT3A: ExTRI2; PMID 31938238
- WNT4: ExTRI2; PMID 32714449
- WNT5A: ExTRI2 (2 up, 0 down); PMID 27734223
- WT1: ExTRI2 (2 up, 0 down); PMID 7753867, 23437124
- XIAP: ExTRI2 (3 up, 0 down); PMID 16810323, 10544009, 22431522
- XRCC5: ExTRI2; PMID 31916307
- YAP1: ExTRI2 (3 up, 0 down); PMID 33993470, 29452146, 32066583
- YY1: ExTRI2 (2 up, 0 down); PMID 11487577
- ZBTB16: ExTRI2; PMID 32124159
- ZEB1: ExTRI2 (9 up, 2 down); PMID 23554977, 30804659, 7715438, 37252171, 29363574
- ZEB2: ExTRI2; PMID 29363574
- ZFP57: ExTRI2; PMID 15070898
- ZFP90: ExTRI2; PMID 10788486
- ZHX2: ExTRI2; PMID 12843393

Repressed targets (280):
- ABCG2: ExTRI2 (1 up, 1 down); PMID 27192835, 16051989
